# GALANIN
Organism: Homo sapiens
Source: CellChatDB, pathway

Members (5):
1. GAL, GALP, GALR1, GALR2, GALR3